ModelSEED model template for human. Each reaction is followed by the functional roles that bring it into a model.

L-Alanine <=> D-Alanine (rxn00283; conditional)
  requires: Alanine racemase, biosynthetic (EC 5.1.1.1) OR Alanine racemase, catabolic (EC 5.1.1.1) OR Alanine racemase (EC 5.1.1.1)
2-Oxoglutarate + D-Alanine <=> Pyruvate + D-Glutamate (rxn00849; conditional)
  requires: D-alanine aminotransferase (EC 2.6.1.21) OR D-amino-acid transaminase (EC 2.6.1.21)
Pyruvate + D-Amino acid <=> D-Alanine + 2-Oxo acid (rxn05982; conditional)
  requires: D-amino-acid transaminase (EC 2.6.1.21)
ATP + D-Alanine + (D-Ala1->2Gro-1-P)n <=> ADP + Phosphate + H+ + D-Alanyl-alanyl-poly(glycerolphosphate) (rxn06669; conditional)

The pathway above is D-Alanine metabolism.